Eosinophils, Hypoxia-Inducible Factors, and Barrier Dysfunction in Functional Dyspepsia
Eosinophils, Hypoxia-Inducible Factors, and Barrier Dysfunction in Functional Dyspepsia. Suraj Hari, et al. Front Allergy. 2022;3:851482. PMC9234913, F4

Hypothetical involvement of HIF in the pathophysiology of functional dyspepsia. A dysbiotic gut microbiota may lead to alterations in the SCFA profile and bile acid pool and therefore the inappropriate activation of cellular stress response pathways, such as HIF. Immune dysfunction may serve as another contributing factor to cellular stress response pathways via pro-inflammatory cytokine production and consequent epithelial tissue damage. A dysregulated HIF transcriptional pathway may have downstream effects on the expression of HIF transcriptional targets that mediate eosinophil recruitment and barrier structure in FD. For example, HIF mediated upregulation of TNF and IL-1β, which have been shown to be raised in FD inflammation, may contribute to FD duodenal eosinophilia. Similarly, decreases in the expression of ZO-1, occludin, and claudin-1 have been described in FD. Given the role of HIF in maintaining the integrity of the epithelial barrier, HIF dysregulation presents a possible pathway through which the differences in expression of these cell adhesion proteins and in turn barrier dysfunction in FD may be explained. Both, duodenal eosinophilia and losses in mucosal integrity serve as key contributing factors to the low-grade duodenal inflammation seen in FD. In this way, HIF dysregulation may have a hypothetical role to play in driving the pathophysiology of FD. SCFAs, Short-chain fatty acids; HIF, Hypoxia-inducible factor; TNF, Tumor Necrosis Factor; IL-1β, Interleukin-1β; ZO-1, Zonula occludens-1.
